TRAF5
Organism: Homo sapiens
Identifier: O00463
Protein name: TNF receptor-associated factor 5

Regulation collected from pathway and interaction resources:
TNFRSF14 (Tumor necrosis factor receptor superfamily member 14) activates TRAF5 [HINT, HPRD, IntAct, KEGG-MEDICUS, Lit-BM-17, SIGNOR, SPIKE; PMID 9153189, 9162022, 17145710]
RIPK2 (Receptor-interacting serine/threonine-protein kinase 2) acts on TRAF5 [HPRD, PhosphoPoint, SPIKE; PMID 9642260, 16189514]
BIRC6+RPS27A complex activates TRAF5 [SIGNOR; PMID 34199813]
BIRC6+UBA52 complex activates TRAF5 [SIGNOR; PMID 34199813]
BIRC6+UBB complex activates TRAF5 [SIGNOR; PMID 34199813]
BIRC6+UBC complex activates TRAF5 [SIGNOR; PMID 34199813]
MAP3K14 (Mitogen-activated protein kinase kinase kinase 14) acts on TRAF5 [CancerCellMap, HPRD, NetPath, PhosphoPoint; PMID 9275204]
MAP3K5 (Mitogen-activated protein kinase kinase kinase 5) acts on TRAF5 [HPRD, PhosphoPoint; PMID 10523862]
RIPK1 (Receptor-interacting serine/threonine-protein kinase 1) acts on TRAF5 [HPRD, PhosphoPoint; PMID 11479302]
RPS27A+UBE2A complex activates TRAF5 [SIGNOR; PMID 34199813]
RPS27A+UBE2B complex activates TRAF5 [SIGNOR; PMID 34199813]
RPS27A+UBE2C complex activates TRAF5 [SIGNOR; PMID 34199813]
RPS27A+UBE2D1 complex activates TRAF5 [SIGNOR; PMID 34199813]
RPS27A+UBE2D2 complex activates TRAF5 [SIGNOR; PMID 34199813]
RPS27A+UBE2D3 complex activates TRAF5 [SIGNOR; PMID 34199813]
RPS27A+UBE2D4 complex activates TRAF5 [SIGNOR; PMID 34199813]
RPS27A+UBE2E1 complex activates TRAF5 [SIGNOR; PMID 34199813]
RPS27A+UBE2E2 complex activates TRAF5 [SIGNOR; PMID 34199813]
RPS27A+UBE2E3 complex activates TRAF5 [SIGNOR; PMID 34199813]
RPS27A+UBE2G1 complex activates TRAF5 [SIGNOR; PMID 34199813]
RPS27A+UBE2G2 complex activates TRAF5 [SIGNOR; PMID 34199813]
RPS27A+UBE2H complex activates TRAF5 [SIGNOR; PMID 34199813]
RPS27A+UBE2I complex activates TRAF5 [SIGNOR; PMID 34199813]
RPS27A+UBE2J1 complex activates TRAF5 [SIGNOR; PMID 34199813]
RPS27A+UBE2J2 complex activates TRAF5 [SIGNOR; PMID 34199813]
RPS27A+UBE2K complex activates TRAF5 [SIGNOR; PMID 34199813]
RPS27A+UBE2L3 complex activates TRAF5 [SIGNOR; PMID 34199813]
RPS27A+UBE2L5 complex activates TRAF5 [SIGNOR; PMID 34199813]
RPS27A+UBE2L6 complex activates TRAF5 [SIGNOR; PMID 34199813]
RPS27A+UBE2M complex activates TRAF5 [SIGNOR; PMID 34199813]
RPS27A+UBE2N complex activates TRAF5 [SIGNOR; PMID 34199813]
RPS27A+UBE2NL complex activates TRAF5 [SIGNOR; PMID 34199813]
RPS27A+UBE2Q1 complex activates TRAF5 [SIGNOR; PMID 34199813]
RPS27A+UBE2Q2 complex activates TRAF5 [SIGNOR; PMID 34199813]
RPS27A+UBE2R2 complex activates TRAF5 [SIGNOR; PMID 34199813]
RPS27A+UBE2S complex activates TRAF5 [SIGNOR; PMID 34199813]
RPS27A+UBE2T complex activates TRAF5 [SIGNOR; PMID 34199813]
RPS27A+UBE2U complex activates TRAF5 [SIGNOR; PMID 34199813]
RPS27A+UBE2V1 complex activates TRAF5 [SIGNOR; PMID 34199813]
RPS27A+UBE2V2 complex activates TRAF5 [SIGNOR; PMID 34199813]
RPS27A+UBE2W complex activates TRAF5 [SIGNOR; PMID 34199813]
RPS27A+UBE2Z complex activates TRAF5 [SIGNOR; PMID 34199813]
TRADD (Tumor necrosis factor receptor type 1-associated DEATH domain protein) activates TRAF5 [SIGNOR; PMID 19632174]
UBA52+UBE2A complex activates TRAF5 [SIGNOR; PMID 34199813]
UBA52+UBE2B complex activates TRAF5 [SIGNOR; PMID 34199813]
UBA52+UBE2C complex activates TRAF5 [SIGNOR; PMID 34199813]
UBA52+UBE2D1 complex activates TRAF5 [SIGNOR; PMID 34199813]
UBA52+UBE2D2 complex activates TRAF5 [SIGNOR; PMID 34199813]
UBA52+UBE2D3 complex activates TRAF5 [SIGNOR; PMID 34199813]
UBA52+UBE2D4 complex activates TRAF5 [SIGNOR; PMID 34199813]
UBA52+UBE2E1 complex activates TRAF5 [SIGNOR; PMID 34199813]
UBA52+UBE2E2 complex activates TRAF5 [SIGNOR; PMID 34199813]
UBA52+UBE2E3 complex activates TRAF5 [SIGNOR; PMID 34199813]
UBA52+UBE2G1 complex activates TRAF5 [SIGNOR; PMID 34199813]
UBA52+UBE2G2 complex activates TRAF5 [SIGNOR; PMID 34199813]
UBA52+UBE2H complex activates TRAF5 [SIGNOR; PMID 34199813]
UBA52+UBE2I complex activates TRAF5 [SIGNOR; PMID 34199813]
UBA52+UBE2J1 complex activates TRAF5 [SIGNOR; PMID 34199813]
UBA52+UBE2J2 complex activates TRAF5 [SIGNOR; PMID 34199813]
UBA52+UBE2K complex activates TRAF5 [SIGNOR; PMID 34199813]
UBA52+UBE2L3 complex activates TRAF5 [SIGNOR; PMID 34199813]
UBA52+UBE2L5 complex activates TRAF5 [SIGNOR; PMID 34199813]
UBA52+UBE2L6 complex activates TRAF5 [SIGNOR; PMID 34199813]
UBA52+UBE2M complex activates TRAF5 [SIGNOR; PMID 34199813]
UBA52+UBE2N complex activates TRAF5 [SIGNOR; PMID 34199813]
UBA52+UBE2NL complex activates TRAF5 [SIGNOR; PMID 34199813]
UBA52+UBE2Q1 complex activates TRAF5 [SIGNOR; PMID 34199813]
UBA52+UBE2Q2 complex activates TRAF5 [SIGNOR; PMID 34199813]
UBA52+UBE2R2 complex activates TRAF5 [SIGNOR; PMID 34199813]
UBA52+UBE2S complex activates TRAF5 [SIGNOR; PMID 34199813]
UBA52+UBE2T complex activates TRAF5 [SIGNOR; PMID 34199813]
UBA52+UBE2U complex activates TRAF5 [SIGNOR; PMID 34199813]
UBA52+UBE2V1 complex activates TRAF5 [SIGNOR; PMID 34199813]
UBA52+UBE2V2 complex activates TRAF5 [SIGNOR; PMID 34199813]
UBA52+UBE2W complex activates TRAF5 [SIGNOR; PMID 34199813]
UBA52+UBE2Z complex activates TRAF5 [SIGNOR; PMID 34199813]
UBB+UBE2A complex activates TRAF5 [SIGNOR; PMID 34199813]
UBB+UBE2B complex activates TRAF5 [SIGNOR; PMID 34199813]
UBB+UBE2C complex activates TRAF5 [SIGNOR; PMID 34199813]
UBB+UBE2D1 complex activates TRAF5 [SIGNOR; PMID 34199813]
UBB+UBE2D2 complex activates TRAF5 [SIGNOR; PMID 34199813]
UBB+UBE2D3 complex activates TRAF5 [SIGNOR; PMID 34199813]
UBB+UBE2D4 complex activates TRAF5 [SIGNOR; PMID 34199813]
UBB+UBE2E1 complex activates TRAF5 [SIGNOR; PMID 34199813]
UBB+UBE2E2 complex activates TRAF5 [SIGNOR; PMID 34199813]
UBB+UBE2E3 complex activates TRAF5 [SIGNOR; PMID 34199813]
UBB+UBE2G1 complex activates TRAF5 [SIGNOR; PMID 34199813]
UBB+UBE2G2 complex activates TRAF5 [SIGNOR; PMID 34199813]
UBB+UBE2H complex activates TRAF5 [SIGNOR; PMID 34199813]
UBB+UBE2I complex activates TRAF5 [SIGNOR; PMID 34199813]
UBB+UBE2J1 complex activates TRAF5 [SIGNOR; PMID 34199813]
UBB+UBE2J2 complex activates TRAF5 [SIGNOR; PMID 34199813]
UBB+UBE2K complex activates TRAF5 [SIGNOR; PMID 34199813]
UBB+UBE2L3 complex activates TRAF5 [SIGNOR; PMID 34199813]
UBB+UBE2L5 complex activates TRAF5 [SIGNOR; PMID 34199813]
UBB+UBE2L6 complex activates TRAF5 [SIGNOR; PMID 34199813]
UBB+UBE2M complex activates TRAF5 [SIGNOR; PMID 34199813]
UBB+UBE2N complex activates TRAF5 [SIGNOR; PMID 34199813]
UBB+UBE2NL complex activates TRAF5 [SIGNOR; PMID 34199813]
UBB+UBE2Q1 complex activates TRAF5 [SIGNOR; PMID 34199813]
UBB+UBE2Q2 complex activates TRAF5 [SIGNOR; PMID 34199813]
UBB+UBE2R2 complex activates TRAF5 [SIGNOR; PMID 34199813]
UBB+UBE2S complex activates TRAF5 [SIGNOR; PMID 34199813]
UBB+UBE2T complex activates TRAF5 [SIGNOR; PMID 34199813]
UBB+UBE2U complex activates TRAF5 [SIGNOR; PMID 34199813]
UBB+UBE2V1 complex activates TRAF5 [SIGNOR; PMID 34199813]
UBB+UBE2V2 complex activates TRAF5 [SIGNOR; PMID 34199813]
UBB+UBE2W complex activates TRAF5 [SIGNOR; PMID 34199813]
UBB+UBE2Z complex activates TRAF5 [SIGNOR; PMID 34199813]
UBC+UBE2A complex activates TRAF5 [SIGNOR; PMID 34199813]
UBC+UBE2B complex activates TRAF5 [SIGNOR; PMID 34199813]
UBC+UBE2C complex activates TRAF5 [SIGNOR; PMID 34199813]
UBC+UBE2D1 complex activates TRAF5 [SIGNOR; PMID 34199813]
UBC+UBE2D2 complex activates TRAF5 [SIGNOR; PMID 34199813]
UBC+UBE2D3 complex activates TRAF5 [SIGNOR; PMID 34199813]
UBC+UBE2D4 complex activates TRAF5 [SIGNOR; PMID 34199813]
UBC+UBE2E1 complex activates TRAF5 [SIGNOR; PMID 34199813]
UBC+UBE2E2 complex activates TRAF5 [SIGNOR; PMID 34199813]
UBC+UBE2E3 complex activates TRAF5 [SIGNOR; PMID 34199813]
UBC+UBE2G1 complex activates TRAF5 [SIGNOR; PMID 34199813]
UBC+UBE2G2 complex activates TRAF5 [SIGNOR; PMID 34199813]
UBC+UBE2H complex activates TRAF5 [SIGNOR; PMID 34199813]
UBC+UBE2I complex activates TRAF5 [SIGNOR; PMID 34199813]
UBC+UBE2J1 complex activates TRAF5 [SIGNOR; PMID 34199813]
UBC+UBE2J2 complex activates TRAF5 [SIGNOR; PMID 34199813]
UBC+UBE2K complex activates TRAF5 [SIGNOR; PMID 34199813]
UBC+UBE2L3 complex activates TRAF5 [SIGNOR; PMID 34199813]
UBC+UBE2L5 complex activates TRAF5 [SIGNOR; PMID 34199813]
UBC+UBE2L6 complex activates TRAF5 [SIGNOR; PMID 34199813]
UBC+UBE2M complex activates TRAF5 [SIGNOR; PMID 34199813]
UBC+UBE2N complex activates TRAF5 [SIGNOR; PMID 34199813]
UBC+UBE2NL complex activates TRAF5 [SIGNOR; PMID 34199813]
UBC+UBE2Q1 complex activates TRAF5 [SIGNOR; PMID 34199813]
UBC+UBE2Q2 complex activates TRAF5 [SIGNOR; PMID 34199813]
UBC+UBE2R2 complex activates TRAF5 [SIGNOR; PMID 34199813]
UBC+UBE2S complex activates TRAF5 [SIGNOR; PMID 34199813]
UBC+UBE2T complex activates TRAF5 [SIGNOR; PMID 34199813]
UBC+UBE2U complex activates TRAF5 [SIGNOR; PMID 34199813]
UBC+UBE2V1 complex activates TRAF5 [SIGNOR; PMID 34199813]
UBC+UBE2V2 complex activates TRAF5 [SIGNOR; PMID 34199813]
UBC+UBE2W complex activates TRAF5 [SIGNOR; PMID 34199813]
UBC+UBE2Z complex activates TRAF5 [SIGNOR; PMID 34199813]
Signalling regulators without a cited paper, each activates TRAF5: NFKB1, NFKB2, RELA [Wang]
FOXP3 (Forkhead box protein P3) regulates transcription of TRAF5 [HTRIdb; PMID 20554955]
hsa-miR-23a-3p targets the mRNA of TRAF5 [miRTarBase; PMID 34249436]
hsa-miR-26b-5p targets the mRNA of TRAF5 [miRTarBase; PMID 26872428]
Binding partners, no direction known: CCDC184 [HuRI, IntAct; PMID 25416956, 32296183]; CD27 [HPRD, SPIKE; PMID 9582383, 16189514]; COG7 [HINT, InnateDB; PMID 21903422, 33961781]; FBXO28 [HINT, HuRI, IntAct; PMID 33961781, 32296183]; HOMER1 [HINT, HuRI, IntAct; PMID 33961781, 32296183]; LTBR [HINT, HPRD, InnateDB; PMID 14517219, 9162022, 9511754, 8663299]; MAVS [InnateDB, Lit-BM-17; PMID 20161788, 26221961]; NMI [HuRI, IntAct; PMID 21516116, 25416956, 27107012, 32296183]; SDCBP [HuRI, IntAct; PMID 25416956, 27107012, 32296183]; SERPINB9 [HuRI, IntAct; PMID 25416956, 32296183]; TDP2 [HPRD, SPIKE; PMID 10764746, 16189514]; THAP1 [HuRI, IntAct; PMID 25416956, 32296183]; TNFRSF11A [HINT, HPRD, InnateDB, MPPI, NetPath, SPIKE; PMID 10075662, 9685412, 9852070, 10025951, 9774460, 17145710]; TNFRSF12A [HPRD, NetPath; PMID 12529173, 12767899]; TNFRSF13B [HINT, HPRD, InnateDB, Lit-BM-17; PMID 10880535, 20676093]; TNFRSF19 [HPRD, SPIKE; PMID 10809768, 17145710]; TNFRSF4 [HINT, HPMR, HPRD, InnateDB; PMID 15941918, 9488716]; TNFRSF8 [HINT, HPRD, InnateDB; PMID 11971184, 8999898, 9511754]; TRAF2 [HINT, HuRI, InnateDB; PMID 21903422, 9718306]; TRAF3 [HINT, HPRD, HuRI, InnateDB, IntAct, Lit-BM-17; PMID 15383523, 20161788, 9718306, 21903422, 25241761, 32296183]; TRAF5 [HINT, HPRD, HuRI, InnateDB, IntAct, Lit-BM-17, NetPath; PMID 15383523, 9153189, 9162022, 9718306, 22493164, 25416956, 32296183, 9275204]; TRAF6 [HINT, HuRI, InnateDB, IntAct; PMID 29176576, 33539883, 9718306, 21516116, 22493164, 25416956, 27107012, 32296183]; TRIM37 [HPRD, SPIKE; PMID 11279055, 16713569]; USP7 [HPRD, SPIKE; PMID 11279055, 16713569]

Intercellular roles and location: extracellular, intracellular, plasma membrane transmembrane, receptor
NetPath pathways: Receptor activator of nuclear factor kappa-B ligand (RANKL); TNF-related weak inducer of apoptosis (TWEAK); Tumor necrosis factor (TNF) alpha